Organism: Homo sapiens

Regulation collected from pathway and interaction resources:
1. Binding partners, no direction known: ESRP1 [HINT, HuRI, IntAct; PMID 33961781, 32296183]; FOXD4L1 [HuRI, IntAct; PMID 32296183]; PCBP1 [HuRI, IntAct; PMID 32296183]; RBFOX2 [HINT, HuRI, IntAct; PMID 33961781, 32296183]; RBPMS [HINT, HuRI; PMID 33961781]; [this gene product] [HINT, HuRI; PMID 25064856]

Intercellular roles and location: intracellular

Target: RBPMS2
Identifier: Q6ZRY4
Protein name: RNA-binding protein with multiple splicing 2